Category: Arthritis
Organism: Homo sapiens
Source: DisGeNet, disease

Members (5):
CD69, COL2A1, COPA, HP, ZFP36